Lithium Chloride
Danio rerio, Comparative Toxicogenomics Database, MeSH D018021

Lithium Chloride results in increased expression of mRNA:
- hsp70.3, mmp13a.1, uchl1 (PMID 22982570)

Lithium Chloride affects the localization of protein:
- ctnnb1 (PMID 22975441)

Lithium Chloride results in increased expression of protein:
- ctnnb1 (PMID 22975441)

Lithium Chloride results in decreased expression of mRNA:
- mmp13a.1 (PMID 22982570)
